Pathway figure: Effects of mutant Kras in reprogramming amino acid metabolism
Paper: KRAS-Driven Metabolic Rewiring Reveals Novel Actionable Targets in Cancer. Emanuela Pupo, et al. Front Oncol. 2019;9:848. PMC6730590, F2
Automatic matches of the figure's words to Homo sapiens gene names (unchecked): GLUD1, GOT2, GOT1, KRAS, MDH1, ATF4, ME1, EIF2A, TFE3, ASNS
Automatic matches of the figure's words to Mus musculus gene names (unchecked): Glud1, Got2, Got1, Kras, Mdh1, Atf4, Eif2a, Tfe3, Asns

Caption: The cartoon schematizes some of the effects of mutant Kras in reprogramming amino acid metabolism. The cytoplasm of the cell has been colored in blue in the background to highlight the role of mutant Kras in PDAC, in pink to represent pathways revealed in NSCLC, in yellow when the mechanisms are common to both tumor types. Kras potentiates both macropinocytosis and autophagy whose vesicles end up in lysosomes, a compartment that is frequently found enlarged in Kras mutant cancer cells. In, NSCLC, in condition of low glucose, this occurs by activating AMPK that phosphorylates Tfe3 resulting in its nuclear translocation and transcription of lysosomal genes. Moreover, AMPK activation increases autophagy initiation and maturation. Breakdown of macromolecules in lysosomes produce free amino acids available to biosynthetic and energy pathways. Among them glutamine can enter the TCA cycle in mitochondria (depicted on the right). In PDAC glutamine is consumed through an alternative pathway (highlighted in red and in the box on the right). In NSCLC, mutant Kras activates the PI3K/AKT pathway that, in condition of low glutamine, favors mRNA expression of the ATF4 transcription factor via the NRF2 factor. In addition, NRF2 is also a key regulator of genes involved in the antioxidant response. Under condition of asparagine deprivation, the GCN2-eIF2 pathway prompts transduction of the ATF4 mRNA into protein, which, in turn, activates the transcription of amino acids transporters and glutamine consuming enzymes. Among them, asparagine synthetase ASNS catalyzes the synthesis of asparagine from glutamine. Asparagine levels and ASNS control proliferation, mTORC1 activation and suppress apoptosis.
